1-(4-chlorophenyl)-benzo-2,5-quinone
Homo sapiens, Comparative Toxicogenomics Database, MeSH C000597136

1-(4-chlorophenyl)-benzo-2,5-quinone results in decreased expression of:
- CAT, PPARGC1A (PMID 26004620)

1-(4-chlorophenyl)-benzo-2,5-quinone affects the localization of protein:
- AHR (PMID 25668756)

1-(4-chlorophenyl)-benzo-2,5-quinone results in increased expression of mRNA:
- CYP1A1 (PMID 25668756)

1-(4-chlorophenyl)-benzo-2,5-quinone results in increased expression of protein:
- CYP1A1 (PMID 25668756)

Interactions in context:
- AHR mutant form inhibits the reaction [1-(4-chlorophenyl)-benzo-2,5-quinone results in increased expression of CYP1A1 mRNA] (PMID 25668756)
- PPARGC1A protein inhibits the reaction [1-(4-chlorophenyl)-benzo-2,5-quinone results in decreased expression of CAT] (PMID 26004620)
- 6,2',4'-trimethoxyflavone promotes the reaction [1-(4-chlorophenyl)-benzo-2,5-quinone results in increased expression of CYP1A1 mRNA] (PMID 25668756)
- 6,2',4'-trimethoxyflavone promotes the reaction [1-(4-chlorophenyl)-benzo-2,5-quinone results in increased expression of CYP1A1 protein] (PMID 25668756)
- Acetylcysteine inhibits the reaction [1-(4-chlorophenyl)-benzo-2,5-quinone results in increased expression of CYP1A1 mRNA] (PMID 25668756)

Effects on cell and tissue processes:
- 1-(4-chlorophenyl)-benzo-2,5-quinone results in decreased cell population proliferation, in Keratinocytes, Cell Line, Transformed (PMID 26004620)
- PPARGC1A protein inhibits the reaction [1-(4-chlorophenyl)-benzo-2,5-quinone results in decreased cell population proliferation], in Keratinocytes, Cell Line, Transformed (PMID 26004620)
- 1-(4-chlorophenyl)-benzo-2,5-quinone results in increased detection of oxidative stress, in Skin, Keratinocytes (PMID 26004620)
- 1-(4-chlorophenyl)-benzo-2,5-quinone results in increased detection of oxidative stress, in Breast, Epithelial Cells (PMID 26004620)
- 1-(4-chlorophenyl)-benzo-2,5-quinone results in increased detection of oxidative stress, in Prostate, Epithelial Cells (PMID 26004620)
- 1-(4-chlorophenyl)-benzo-2,5-quinone results in increased reactive oxygen species metabolic process, in Keratinocytes, Cell Line, Transformed (PMID 26004620)
- PPARGC1A protein inhibits the reaction [1-(4-chlorophenyl)-benzo-2,5-quinone results in increased reactive oxygen species metabolic process], in Keratinocytes, Cell Line, Transformed (PMID 26004620)
